Compound: Spinosyn J
KEGG compound C15707

Properties
Formula: C40H63NO10
Exact mass: 717.4452
Mol weight: 717.9289
Sequence: 0 Mtk  1 Mae  2 Mak  3 Mtk  4 Mad  5 Mak  6 Mak  7 Mad  8 Mad 9 Mad  10 Man
Type: PK
Organism: Saccharopolyspora spinosa
Gene: 0-1 spnA [UP:Q9ALM6]; 2 spnB [UP:Q9ALM5]; 3-4 spnC [UP:Q9ALM4]; 5-7 spnD [UP:Q9ALM3]; 8-10 spnE [UP:Q9ALM2]

Cross-references
PubChem: 47205033
ChEBI: 80039
NIKKAJI: J1.291.809G
